EC 2.7.7.2: FAD synthetase (BRENDA) (part 1 of 3)
Reaction: ATP + FMN = diphosphate + FAD
Class: Transferases > Transferring phosphorus-containing groups > Nucleotidyltransferases
Synonyms: adenosine triphosphate-riboflavin mononucleotide transadenylase, adenosine triphosphate-riboflavine mononucleotide transadenylase, ATP-FMN adenylyltransferase, ATP:FMN adenylyl transferase, ATP:FMN adenylyltransferase, AtRibF1, AtRibF2, FAD pyrophosphorylase, FAD synthase, FAD synthetase, FAD synthetase isoform 1, FAD synthetase isoform 2, Fad1, FADS, FADS1, FADS2, flavin adenine dinucleotide synthetase, FMN adenylyltransferase, FMN pyrophosporylase, FMN:ATP adenylyltranferase, FMNAT, MJ1179, More, RibL, riboflavin adenine dinucleotide pyrophosphorylase, riboflavin mononucleotide adenylyltransferase, riboflavine adenine dinucleotide adenylyltransferase
BRENDA pathways: flavin biosynthesis
KEGG pathways: Biosynthesis of secondary metabolites; Riboflavin metabolism
MetaCyc pathways: flavin biosynthesis I (bacteria and plants); flavin biosynthesis II (archaea); flavin biosynthesis III (fungi); flavin salvage

Yamada, Y.; Merrill, A.; McCormick, D.N. Probable reaction mechanisms of flavokinase and FAD synthetase from rat liver (1990), Arch. Biochem. Biophys., 278, 125-130.
Organisms: Rattus norvegicus
Protein: rat
Natural substrates and products: ATP + FMN => diphosphate + FAD (biosynthesis of FAD is most likely regulated by this coenzyme as a product at the stage of FAD synthetase reaction)
Substrates and products: ATP + FMN => diphosphate + FAD
Inhibitors (-): diphosphate (product inhibition); FAD (strong product inhibitor, 50% inhibition at 0.006 mM, competitive inhibition against ATP, mixed inhibition against FMN)
Ki: Ki value for diphosphate against ATP not determined because Lineweaver-Burk plots of inhibition by diphosphate with varying concentrations of ATP are nonlinear; 0.00075 mM for FAD (pH 8.0, 37°C, against FMN); 0.0013 mM for FAD (pH 8.0, 37°C, against MgATP 2-); 0.066 mM for diphosphate (pH 8.0, 37°C, against FMN)
KM: 0.0091 mM for FMN (pH 8.0, 37°C); 0.071 mM for ATP (pH 8.0, 37°C, MgATP)
Localisation: cytosol
Source tissue: hepatocyte; liver

Mack, M.; van Loon, A.P.; Hohmann, H.P. Regulation of riboflavin biosynthesis in Bacillus subtilis is affected by the activity of the flavokinase/flavin adenine dinucleotide synthetase encoded by ribC (1998), J. Bacteriol., 180, 950-955.
Organisms: Bacillus subtilis, Bacillus subtilis 168
Protein: ribC (P54575) (1012) [Bacillus subtilis, Bacillus subtilis 168]
Natural substrates and products: ATP + FMN <=> diphosphate + FAD (essential for flavin metabolism) [Bacillus subtilis]
Substrates and products: ATP + FMN <=> diphosphate + FAD [Bacillus subtilis]; bifunctional FAD synthetase which shows FMN adenylyltransferase and flavokinase activities, producing FMN ATP:riboflavin 5'-phosphotransferase EC 2.7.1.26 [Bacillus subtilis, Bacillus subtilis 168]; highly purified 5'-FMN is not accepted as a substrate [Bacillus subtilis, Bacillus subtilis 168]
Specific activity: 0.58 µmol/min/mg [Bacillus subtilis]
Subunits: monomer (1 * 36000, SDS-PAGE) [Bacillus subtilis]
Molecular weight: 34180 Da (wild-type, gel filtration) [Bacillus subtilis]; 34200 Da (gel filtration, nondenaturing conditions) [Bacillus subtilis]; 34230 Da (mutant RibC, gel filtration) [Bacillus subtilis]; 35670 Da (mass spectroscopy) [Bacillus subtilis]; 35670 Da (deduced from RibC open reading frame) [Bacillus subtilis]; 36000 Da (wild-type, SDS-PAGE) [Bacillus subtilis]
Storage: -20°C, stable for at least 2 weeks [Bacillus subtilis]
Cloning: ribC encodes a bifunctional flavokinase/FAD-synthetase, cloned and overexpressed in Escherichia coli BL21 [Bacillus subtilis]
Purification: wild-type and recombinant enzyme [Bacillus subtilis]

Schrecker, A.W.; Kornberg, A. Reversible enzymatic synthesis of flavin-adenine dinucleotide (1950), J. Biol. Chem., 182, 795-803.
Organisms: Saccharomyces cerevisiae
Protein: baker's yeast, brewers' yeast, beer yeast
Natural substrates and products: ATP + FMN <=> diphosphate + FAD
Substrates and products: diphosphate + FAD <=> ATP + FMN; in the reverse reaction diphosphate cannot be replaced by orthophosphate or metaphosphate
Cofactors: ATP (no FAD synthesis in absence of ATP, ADP cannot replace ATP)
Metals and ions: Mg2+ (required for FAD synthesis, optimal concentration 1.5 mM, inhibition at higher levels); Zn2+ cannot replace Mg2+
Inhibitors (-): ATP (inhibits FAD cleavage completely); NAD+ (inhibits FAD cleavage completely)
Specific activity: 0.00138 µmol/min/mg
pH optimum: 7.5
pH stability: 6-8.4 (at pH 6.0 10% as active as at pH 7.5, at pH 8.4 64%)
Stability: purified enzyme is instable
Storage: 3°C, loses 20-30% of its activity in 4 days, 58% in 11 days
Purification: partial

Gomes, B.; McCormick, D.B. Purification and general characterization of FAD synthetase from rat liver (1983), Proc. Soc. Exp. Biol. Med., 172, 250-254.
Organisms: Rattus norvegicus
Protein: rat
Metals and ions: Mg2+
Source tissue: liver
Molecular weight: 140000 Da (gel filtration, purified enzyme can be separated into low molecular weight component of MW 140000 and MW 325000 high molecular weight component); 325000 Da (gel filtration, purified enzyme can be separated into low molecular weight component of MW 140000 and high molecular weight component of MW325000)
pH optimum: 7.7
Stability: thiols protects the activity, can partly restore inactivated enzyme
Storage: 4°C, activity largely lost within 1 week

Oka, M.; McCormick, D.B. Complete purification and general characterization of FAD synthetase from rat liver (1987), J. Biol. Chem., 262, 7418-7422.
Organisms: Rattus norvegicus
Protein: rat
Natural substrates and products: ATP + FMN => diphosphate + FAD
Substrates and products: ATP + FMN => diphosphate + FAD (essentially irreversible in the direction of FAD formation)
Metals and ions: Ca2+ (about 30% of the activity with Mg2+); Mg2+; Mn2+ (about 15% of the activity with Mg2+); Zn2+ cannot replace Mg2+; Ba2+, Co2+, Cu2+, Cd2+, Fe2+, Ni2+, Sn2+ and Sr2+ do not show any activity
Inhibitors (-): Zn2+ (1 mM inhibits activity by 60%)
KM: 0.0094 mM for FMN (pH 7.5, 37°C); 0.053 mM for ATP (pH 7.5, 37°C)
Specific activity: 0.133 µmol/min/mg
Source tissue: liver
Subunits: dimer (2 * 53000, SDS-PAGE)
Molecular weight: 53000 Da (2 * 53000, SDS-PAGE); 97000 Da (gel filtration)
pH optimum: 7.1
Thermal stability: 55 °C (enzyme denatured as temperature increases, completely inactivated above, bovine serum albumin stabilizes up to 45°C)
Stability: thiol maintains stability
Storage: -20°C, 1 mM dithiothreitol, 20% glycerol can be stored without significant loss of activity for 1 week; 5°C, if dithiothreitol is removed from the purified enzyme solution enzyme denatures within 12 h

Bowers-Komro, D.; Yamada, Y.; McCormick, D.B. Substrate specificity and variables affecting efficiency of mammalian flavin adenine dinucleotide synthetase (1989), Biochemistry, 28, 8439-8446.
Organisms: Rattus norvegicus
Protein: rat
Natural substrates and products: ATP + FMN => diphosphate + FAD
Substrates and products: ATP + 4'-butyl-FMN -> diphosphate + 4'-butylflavin adenine dinucleotide; ATP + 5'-pentyl-FMN -> diphosphate + 5'-pentylflavin adenine dinucleotide; ATP + 7,8-dibromo-FMN -> diphosphate + 7,8-dibromoflavin adenine dinucleotide; ATP + 7,8-dichloro-FMN -> diphosphate + 7,8-dichloroflavin adenine dinucleotide; ATP + 7-chloro-FMN -> diphosphate + 7-chloroflavin adenine dinucleotide; ATP + 8-chloro-FMN -> diphosphate + 8-chloroflavin adenine dinucleotide; ATP + iso-FMN -> diphosphate + isoflavin adenine dinucleotide; if the hydrogen-bonding capacity of the NH group at position 3 is blocked or removed by substitution, FMN analogues do not act as substrates or inhibitors, 3-deaza-FMN, 7,8-didemethyl-8-hydroxy-5-deaza-FMN, 5-methyl-7,8-didemethyl-8-hydroxy-5-deaza-(5-methyl)-FMN, 5'-sulfate-FMN, 5'-deoxy-FMN, 10-(3-chlorobenzyl)-FMN and 10-(hydroxyethyl)-5-deaza-FMN are no substrates
Inhibitors (-): 1,5-Dideaza-FMN; 1-deaza-FMN; 2-thio-FMN; 5'-sulfo-FMN; 8-hydroxy-7-methyl-FMN; D-glucose 6-phosphate; D-lyxose 5-phosphate; diphosphate (product inhibition); FAD; hexyl 6-phosphate; no detectable inhibition with 2-[(hydroxyethyl)amino]-FMN, 2-morpholinyl-FMN, 2-(phenylamino)-FMN, 3-methyl-FMN, 3-(carboxymethyl)-FMN, 8-alpha-imidazolyl-FMN, 8-alpha-(N-methylimidazolyl)-FMN, 5'-phosphothionate, DL-glycerol 3-phosphate and propyl 3-phosphate
Ki: 0.002 mM for 8-hydroxy-7-methyl-FMN (pH 7.1, 37°C); 0.019 mM for D-glucose 6-phosphate (pH 7.1, 37°C); 0.029 mM for 1,5-Dideaza-FMN (pH 7.1, 37°C); 0.106 mM for 2-thio-FMN (pH 7.1, 37°C); 0.184 mM for D-lyxose 5-phosphate (pH 7.1, 37°C); 0.266 mM for hexyl 6'-phosphate (pH 7.1, 37°C); 0.283 mM for 1-deaza-FMN (pH 7.1, 37°C); 0.291 mM for 5'-sulfo-FMN (pH 7.1, 37°C)
KM: 0.0048 mM for 7,8-dibromo-FMN (pH 7.1, 37°C, direct assay); 0.0076 mM for 7-chloro-FMN (pH 7.1, 37°C, indirect assay); 0.0079 mM for FMN (pH 7.1, 37°C, indirect assay); 0.0086 mM for 7-chloro-FMN (pH 7.1, 37°C, direct assay); 0.0094 mM for FMN (pH 7.1, 37°C); 0.0095 mM for FMN (pH 7.1, 37°C, direct assay); 0.015 mM for iso-FMN (pH 7.1, 37°C); 0.019 mM for 8-chloro-FMN (pH 7.1, 37°C); 0.082 mM for 7,8-dichloro-FMN (pH 7.1, 37°C, indirect assay); 0.12 mM for 7,8-dichloro-FMN (pH 7.1, 37°C, direct assay); 0.25 mM for 4'-butyl-FMN (pH 7.1, 37°C); 0.94 mM for 7,8-dibromo-FMN (pH 7.1, 37°C, indirect assay)
Specific activity: 0.0062 µmol/min/mg
Source tissue: liver
Subunits: dimer
Names used: flavin adenine dinucleotide synthetase

Hartman, H.A.; Edmondson, D.E.; McCormick, D.B. Riboflavin 5-pyrophosphate: a contaminant of commercial FAD, a coenzyme for FAD-dependent oxidases, and an inhibitor of FAD synthetase (1992), Anal. Biochem., 202, 348-355.
Organisms: Bos taurus
Protein: bovine
Natural substrates and products: ATP + FMN <=> diphosphate + FAD
Substrates and products: diphosphate + FAD <=> ATP + FMN
Inhibitors (-): Riboflavin 5'-diphosphate (weak cofactor for FAD-requiring enzymes)
Ki: 0.009 mM for Riboflavin 5'-diphosphate
KM: 0.055 mM for FMN
Source tissue: liver

Hagihara, T.; Fujio, T.; Aisaka, K. Cloning of FAD synthetase gene from Corynebacterium ammoniagenes and its application to FAD and FMN production (1995), Appl. Microbiol. Biotechnol., 42, 724-729.
Organisms: Corynebacterium ammoniagenes
Protein: ATCC6872 and KY13315, previously Brevibacterium ammoniagenes
Natural substrates and products: ATP + FMN <=> diphosphate + FAD
Substrates and products: ATP + riboflavin -> ?; bifunctional FAD synthetase which shows FMN adenylyltransferase and flavokinase activities, producing FMN ATP:riboflavin 5'-phosphotransferase EC 2.7.1.26
Metals and ions: Co2+ (effective for FMN production); Cu2+ (effective for FMN production); not basically effected by Mg2+, FAD production slightly inhibited at high concentrations; Zn2+ (effective for FMN production)
Inhibitors (-): Zn2+ (specific inhibition of adenylyltransferase activity)
pH optimum: 7-7.4 (FMN used as substrate); 7.8-8 (riboflavin used as substrate)
Temperature optimum: 35-37 °C (riboflavin used as substrate); 37-40 °C (FMN used as substrate)
Cloning: FAD synthetase overproducing recombinant Corynebacterium ammoniagenes KY13315 constructed from ATCC6872, gene cannot be expressed in Escherichia coli
Application: nutrition (industrial production of FAD and FMN as nutrient additives, pharmaceuticals and biochemical agents)

Nakagawa, S.; Igarashi, A.; Ohta, T.; Hagihara, T.; Fujio, T.; Aisaka, K. Nucleotide sequence of the FAD synthetase gene from Corynebacterium ammoniagenes and its expression in Escherichia coli (1995), Biosci. Biotechnol. Biochem., 59, 694-702.
Organisms: Corynebacterium ammoniagenes, Corynebacterium ammoniagenes ATCC 6872
Protein: ribF (Q59263) (ATCC6872; ribF (Q59263): FAD synthetase gene nucleotide sequence) [Corynebacterium ammoniagenes]; ATCC6872 [Corynebacterium ammoniagenes ATCC 6872]
Natural substrates and products: ATP + FMN <=> diphosphate + FAD [Corynebacterium ammoniagenes, Corynebacterium ammoniagenes ATCC 6872]
Substrates and products: ATP + FMN -> diphosphate + FAD [Corynebacterium ammoniagenes]; bifunctional FAD synthetase which shows FMN adenylyltransferase and flavokinase activities, producing FMN ATP:riboflavin 5'-phosphotransferase EC 2.7.1.26 [Corynebacterium ammoniagenes, Corynebacterium ammoniagenes ATCC 6872]
Subunits: monomer (1 * 38000, SDS-PAGE) [Corynebacterium ammoniagenes]
Molecular weight: 37710 Da (deduced from amino acid sequence) [Corynebacterium ammoniagenes]; 38000 Da (SDS-PAGE) [Corynebacterium ammoniagenes]
Cloning: FAD synthetase gene cloned and overexpressed in Escherichia coli JM105 [Corynebacterium ammoniagenes]
Application: nutrition [Corynebacterium ammoniagenes]

Wu, M.; Repetto, B.; Glerum, D.M.; Tzagoloff, A. Cloning and characterization of FAD1, the structural gene for flavin adenine dinucleotide synthetase of Saccharomyces cerevisiae (1995), Mol. Cell. Biol., 15, 264-271.
Organisms: Saccharomyces cerevisiae
Protein: FAD1 (P38913) (FAD1 (P38913): baker's yeast, brewers' yeast, beer yeast, FAD1 nucleotide sequence)
Natural substrates and products: ATP + FMN <=> diphosphate + FAD
Localisation: mitochondrion (presence of mitochondrial FAD synthetase activity in strains transformed with FAD1 on a high-copy-number plasmid, but not in mitochondria of wild-type strains)
Molecular weight: 36000 Da (recombinant enzyme, expressed in E. coli, PAGE)
Cloning: structural gene FAD1, essential yeast protein, disruption of the gene induces a lethal phenotype, cloned from a genomic library, vector pATH26 transformed into Saccharomyces cerevisiae and Escherichia coli RR1 on a multicopy plasmid

McCormick, D.B.; Oka, M.; Bowers-Komro, D.M.; Yamada, Y.; Hartman, H.A. Purification and properties of FAD synthetase from liver (1997), Methods Enzymol., 280, 407-413.
Organisms: Bos taurus, Corynebacterium ammoniagenes, Rattus norvegicus
Protein: bovine [Bos taurus]; ATCC6872 and KY13315, previously Brevibacterium ammoniagenes [Corynebacterium ammoniagenes]; rat [Rattus norvegicus]
Natural substrates and products: ATP + FMN <=> diphosphate + FAD [Bos taurus, Corynebacterium ammoniagenes]; ATP + FMN -> diphosphate + FAD (biosynthesis of FAD is most likely regulated by this coenzyme as a product at the stage of FAD synthetase reaction) [Rattus norvegicus]
Substrates and products: ATP + FMN <=> diphosphate + FAD [Rattus norvegicus]; bifunctional FAD synthetase which shows FMN adenylyltransferase and flavokinase activities, producing FMN ATP:riboflavin 5'-phosphotransferase EC 2.7.1.26 [Corynebacterium ammoniagenes]
Cofactors: ATP (nucleoside triphosphates other than ATP do not act as substrates or inhibitors) [Rattus norvegicus, Corynebacterium ammoniagenes]
Metals and ions: Ca2+ (about 30% of the activity with Mg2+) [Rattus norvegicus]; Mg2+ [Rattus norvegicus, Bos taurus]; Mn2+ (about 15% of the activity with Mg2+) [Rattus norvegicus]
Inhibitors (-): diphosphate (product inhibition) [Rattus norvegicus]; FAD (strong product inhibitor, 50% inhibition at 0.006 mM, competitive inhibition against ATP, mixed inhibition against FMN) [Rattus norvegicus]
Specific activity: 0.0062 µmol/min/mg [Rattus norvegicus]
Source tissue: liver [Rattus norvegicus, Bos taurus]
Subunits: dimer (2 * 53000, SDS-PAGE) [Rattus norvegicus]
Molecular weight: 53000 Da (2 * 53000, SDS-PAGE) [Rattus norvegicus]; 97000 Da (gel filtration) [Rattus norvegicus]
pH optimum: 6.1 [Bos taurus]; 7.1 [Rattus norvegicus]
Thermal stability: 55 °C [Rattus norvegicus]
Storage: 5°C, if dithiothreitol is removed from the purified enzyme solution enzyme denatures within 12 h [Rattus norvegicus]

Efimov, I.; Kuusk, V.; Zhang, X.; McIntire, W.S. Proposed steady-state kinetic mechanism for Corynebacterium ammoniagenes FAD synthetase produced by Escherichia coli (1998), Biochemistry, 37, 9716-9723.
Organisms: Corynebacterium ammoniagenes
Natural substrates and products: ATP + FMN <=> diphosphate + FAD
Substrates and products: ATP + FMN <=> diphosphate + FAD (adenylation of FMN is reversible, FAD and diphosphate can be converted to FMN and ATP by the enzyme, under the conditions studied phosphorylation of riboflavin is irreversible); ATP + riboflavin => ?; bifunctional FAD synthetase which shows FMN adenylyltransferase and flavokinase activities, producing FMN ATP:riboflavin 5'-phosphotransferase EC 2.7.1.26
Inhibitors (-): diphosphate; FMN (substrate inhibition)
Ki: 0.00064 mM for diphosphate (pH 7.6, 25°C); 0.06 mM for diphosphate (pH 7.6, 25°C)
KM: 0.0004 mM for FAD (pH 7.6, 25°C); 0.001 mM for FMN (pH 7.6, 25°C); 0.037 mM for ATP (pH 7.6, 25°C); 0.114 mM for diphosphate (pH 7.6, 25°C)
kcat: 0.000075 s-1 for FAD (pH 7.6, 25°C); 0.0000833 s-1 for FMN (pH 7.6, 25°C)
Molecular weight: 38000 Da
Cloning: vector pET-23a(+) cloned and overexpressed in Escherichia coli JM109(DE-3)

Krupa, A.; Sandhya, K.; Srinivasan, N.; Jonnalagadda, S. A conserved domain in prokaryotic bifunctional FAD synthetases can potentially catalyze nucleotide transfer (2003), Trends Biochem. Sci., 28, 9-12.
Organisms: Corynebacterium ammoniagenes
Natural substrates and products: ATP + FMN <=> diphosphate + FAD (catalyzes 2 sequential steps in the biosynthesis of FAD, phosphorylation of riboflavin to produce FMN and subsequent adenylylation of FMN to form FAD)
Substrates and products: ATP + FMN <=> diphosphate + FAD; ATP + riboflavin -> ?; bifunctional FAD synthetase which shows FMN adenylyltransferase and flavokinase activities, producing FMN ATP:riboflavin 5'-phosphotransferase EC 2.7.1.26

Wang, W.; Kim, R.; Yokota, H.; Kim, S.H. Crystal structure of flavin binding to FAD synthetase of Thermotoga maritima (2004), Proteins Struct. Funct. Bioinform., 58, 246-248.
Organisms: Thermotoga maritima, Thermotoga maritima TM379
Natural substrates and products: ATP + FMN -> diphosphate + FAD [Thermotoga maritima, Thermotoga maritima TM379]
Subunits: dimer (crystal structure analysis) [Thermotoga maritima]
Names used: bifunctional enzyme with EC 2.7.1.26 and EC 2.7.7.2 activity [Thermotoga maritima]

Brizio, C.; Galluccio, M.; Wait, R.; Torchetti, E.M.; Bafunno, V.; Accardi, R.; Gianazza, E.; Indiveri, C.; Barile, M. Over-expression in Escherichia coli and characterization of two recombinant isoforms of human FAD synthetase (2006), Biochem. Biophys. Res. Commun., 344, 1008-1016.
Organisms: Homo sapiens
Protein: FLAD1 (Q8NFF5)
Substrates and products: ATP + FMN -> diphosphate + FAD
Cofactors: ATP
Metals and ions: Mg2+ (strict requirement for MgCl2)
Inhibitors (-): FMN (70% inhibited when using FMN concentrations higher than 0.004 mM)
KM: 1.5 mM for FMN (at 37°C)
Specific activity: 0.59 µmol/min/mg (crude cell extract, at 37°C); 6.8 µmol/min/mg (after 12.5fold purification, at 37°C)
Molecular weight: 54190 Da (calculated from amino acid sequence); 60000 Da (SDS-PAGE, isoform 2); 63000 Da (SDS-PAGE); 65270 Da (calculated from amino acid sequence)
Cloning: expressed in Escherichia coli strain Rosetta(DE3)
Purification: Ni2+-chelating Sepharose Fast Flow column chromatography
Names used: FAD synthetase; FADS1; FADS2

Galluccio, M.; Brizio, C.; Torchetti, E.M.; Ferranti, P.; Gianazza, E.; Indiveri, C.; Barile, M. Over-expression in Escherichia coli, purification and characterization of isoform 2 of human FAD synthetase (2007), Protein Expr. Purif., 52, 175-181.
Organisms: Homo sapiens
Protein: FLAD1 (Q8NFF5) (FLAD1 (Q8NFF5): isoform Fads2)
Substrates and products: ATP + FMN -> diphosphate + FAD
Cofactors: ATP
Metals and ions: Mg2+ (strict requirement for MgCl2); MgCl2 (strictly required)
KM: 0.00036 mM for FMN (at 37°C); 0.0004 mM for FMN (37°C)
kcat: 0.0036 s-1 for FMN (37°C); 0.0036 s-1 for FMN (at 37°C)
Specific activity: 0.03 µmol/min/mg (at 37°C)
Subunits: x * 55000, SDS-PAGE, x * 55844, calculated
Molecular weight: 55000 Da (SDS-PAGE, T7-tagged enzyme); 55840 Da (calculated from amino acid sequence, T7-tagged enzyme); 55844 Da (x * 55000, SDS-PAGE, x * 55844, calculated)
Cloning: expressed in Escherichia coli strain Rosetta(DE3); expression in Escherichia coli
Purification: recombinant protein
Names used: FAD synthetase isoform 2; FADS2

Grill, S.; Busenbender, S.; Pfeiffer, M.; Koehler, U.; Mack, M. The bifunctional flavokinase/flavin adenine dinucleotide synthetase from Streptomyces davawensis produces inactive flavin cofactors and is not involved in resistance to the antibiotic roseoflavin (2008), J. Bacteriol., 190, 1546-1553.
Organisms: Streptomyces davaonensis
Protein: bifunctional flavokinase/flavin adenine dinucleotide synthetase
Variants: functional expression does not confer roseoflavin resistance to a FAD-synthetase defective Bacillus subtilis strain
Subunits: x * 34000, His-tagged recombinant protein, SDS-PAGE
Molecular weight: 34000 Da (x * 34000, His-tagged recombinant protein, SDS-PAGE)
Cloning: expression in Escherichia coli
Purification: recombinant enzyme

Frago, S.; Martinez-Julvez, M.; Serrano, A.; Medina, M. Structural analysis of FAD synthetase from Corynebacterium ammoniagenes (2008), BMC Microbiol., 8, 160.
Organisms: Corynebacterium ammoniagenes
Protein: ribF (Q59263) (bifunctional enzyme, displays activities of EC 2.7.7.2 and EC 2.7.1.26)
Cofactors: flavin presence of a flavin binding site for the adenylylation activity, independent from that related with the phosphorylation actiity
Variants: E268A active, involved in riboflavin kinase activity; E268D active, involved in riboflavin kinase activity; H28A loss of both riboflavin kinase and FAD synthetase activities; H28D loss of both riboflavin kinase and FAD synthetase activities; H31D residual activity, involved in the stabilisation of the phosphate groups and the adenine moiety of ATP and the phosophate of FMN; N210A active, involved in riboflavin kinase activity; N210D active, involved in riboflavin kinase activity; R161A active, residue R161 does not play a critical role in catalysis; R161D active, residue R161 does not play a critical role in catalysis; S164A residual activity, involved in the stabilisation of the phosphate groups and the adenine moiety of ATP and the phosophate of FMN; S164D residual activity, involved in the stabilisation of the phosphate groups and the adenine moiety of ATP and the phosophate of FMN; T165A residual activity, involved in the stabilisation of the phosphate groups and the adenine moiety of ATP and the phosophate of FMN; T165D residual activity, involved in the stabilisation of the phosphate groups and the adenine moiety of ATP and the phosophate of FMN; T208A active, involved in riboflavin kinase activity; T208D active, involved in riboflavin kinase activity
Crystal structure: 3D structural model for based on the structure of Thermotoga maritima FADS
Cloning: expression in Escherichia coli

Sandoval, F.J.; Zhang, Y.; Roje, S. Flavin nucleotide metabolism in plants: monofunctional enzymes synthesize FAD in plastids (2008), J. Biol. Chem., 283, 30890-30900.
Organisms: Arabidopsis thaliana
Protein: At5g23330 (Q0WS47), RIBF2 (Q8VZR0), RIBF1 (Q9FMW8) (At5g23330 (Q0WS47): isoform RibF1; RIBF1 (Q9FMW8): This UniProt-ID has been deleted; isoform RibF1)
Natural substrates and products: ATP + FMN -> diphosphate + FAD
Cofactors: FMN
Inhibitors (-): ATP (substrate inhibition; substrate inhibition; substrate inhibition); FMN (substrate inhibition; substrate inhibition; substrate inhibition)
Ki: 0.00085 mM for FMN (pH 8.5); 0.00085 mM for FMN (recombinant enzyme purified under native conditions, at pH 8.5); 0.00092 mM for FMN (pH 8.5); 0.00092 mM for FMN (recombinant enzyme purified under native conditions, at pH 8.5); 0.013 mM for ATP (pH 8.5); 0.01302 mM for ATP (recombinant enzyme purified under native conditions, at pH 8.5); 0.01868 mM for ATP (recombinant enzyme purified under native conditions, at pH 8.5); 0.0187 mM for ATP (pH 8.5)
KM: 0.0111 mM for ATP (pH 8.5); 0.0111 mM for ATP (at pH 8.5); 0.0131 mM for ATP (pH 8.5); 0.0131 mM for ATP (at pH 8.5); 0.0189 mM for FMN (pH 8.5); 0.0189 mM for FMN (at pH 8.5); 0.0208 mM for FMN (pH 8.5); 0.0208 mM for FMN (at pH 8.5)
kcat: 0.0107 s-1 for ATP (recombinant enzyme purified under native conditions, at pH 8.5); 0.0108 s-1 for FMN (recombinant enzyme purified under native conditions, at pH 8.5); 0.011 s-1 for ATP (pH 8.5); 0.011 s-1 for FMN (pH 8.5); 0.0128 s-1 for ATP (recombinant enzyme purified under native conditions, at pH 8.5); 0.0128 s-1 for FMN (recombinant enzyme purified under native conditions, at pH 8.5); 0.013 s-1 for ATP (pH 8.5); 0.013 s-1 for FMN (pH 8.5)
Localisation: chloroplast; plastid; protoplast
Source tissue: bolting stage; flower; relative expression levels show little or no variation among the organs and at the developmental stages examined. Exceptions are mature siliques and germinated seeds, which expresse 50-100% more AtRibF1 mRNA than AtRibF2 mRNA; expression levels of AtRibF1 show little or no variation among the organs and at the developmental stages examined, 2 exceptions are mature siliques and germinated seeds, which express 50-100% more AtRibF1 mRNA, AtRibF1 is a housekeeping enzyme needed by all plant organs throughout development; expression levels of AtRibF2 show little or no variation among the organs and at the developmental stages examined, AtRibF2 are housekeeping enzyme needed by all plant organs throughout development; rosette; seed; seed (mature siliques and germinated seeds expresse 50-100% more AtRibF1 mRNA than AtRibF2 mRNA); seedling; silique; silique (mature siliques and germinated seeds expresse 50-100% more AtRibF1 mRNA than AtRibF2 mRNA)
Variants: recombinant protein has FAD synthetase activity, but not riboflavin kinase activity
Subunits: monomer (1 * 33900, SDS-PAGE and calculated); monomer (1 * 34200, SDS-PAGE and calculated); monomer (estimated by gel filtration)
Molecular weight: 28800 Da (gel filtration); 28800 Da (estimated by gel filtration); 29200 Da (gel filtration); 29200 Da (estimated by gel filtration); 33900 Da (1 * 33900, SDS-PAGE and calculated); 34200 Da (1 * 34200, SDS-PAGE and calculated)
Cloning: cloned in Escherichia coli; expression in Escherichia coli
Purification: by ion exchange chromatography and gel filtration; by Ni-NTA affinity chromatography, ion exchange chromatography and gel filtration; recombinant protein
Names used: AtRibF1; AtRibF2; FAD synthetase

Herguedas, B.; Martinez-Julvez, M.; Frago, S.; Medina, M.; Hermoso, J.A. Crystallization and preliminary X-ray diffraction studies of FAD synthetase from Corynebacterium ammoniagenes (2009), Acta Crystallogr. Sect. F, 65, 1285-1288.
Organisms: Corynebacterium ammoniagenes
Molecular weight: 37120 Da (electrospray mass spectrometry, Se-Met-enzyme, 36843.5 is the theoretical value for the native protein)
Crystal structure: hanging-drop vapor-diffusion method, 277 K
Cloning: expressed in Escherichia coli BL21 (DE3), a SeMet-version is generated
Purification: ammonium sulfate fractionation, Phenyl-Sepharose chromatography, DEAE-Cellulose chromatography
Names used: FAD synthetase (bifunctional enzyme: riboflavin kinase)

Giancaspero, T.A.; Locato, V.; de Pinto, M.C.; De Gara, L.; Barile, M. The occurrence of riboflavin kinase and FAD synthetase ensures FAD synthesis in tobacco mitochondria and maintenance of cellular redox status (2009), FEBS J., 276, 219-231.
Organisms: Nicotiana tabacum
Protein: cv. Bright Yellow 2
Substrates and products: FMN + ATP -> FAD + diphosphate
Metals and ions: Mg2+
Localisation: mitochondrion (membrane-enriched fraction)
Source tissue: TBY-2 cell
Names used: FAD synthetase

Frago, S.; Velazquez-Campoy, A.; Medina, M. The puzzle of ligand binding to Corynebacterium ammoniagenes FAD synthetase (2009), J. Biol. Chem., 284, 6610-6619.
Organisms: Corynebacterium ammoniagenes
Substrates and products: FMN + ATP -> FAD + diphosphate
Metals and ions: Mg2+
Variants: C-terminal domain delta(1-182)
Names used: FAD synthetase (bifunctional enzyme: riboflavin kinase)

Huerta, C.; Borek, D.; Machius, M.; Grishin, N.V.; Zhang, H. Structure and mechanism of a eukaryotic FMN adenylyltransferase (2009), J. Mol. Biol., 389, 388-400.
Organisms: [Candida] glabrata
Protein: FMNAT (Q6FNA9)
Substrates and products: FMN + ATP -> FAD + diphosphate
Metals and ions: Mg2+
KM: R297A mutant protein: increased apparent KM-values for ATP and FMN by about 5 and 3times, respectively, compared to the wild-type enzyme; 0.00076 mM for FMN; 0.0107 mM for ATP
kcat: 0.087 s-1 for ATP; 0.087 s-1 for FMN
Variants: R297A (involved in substrate binding)
Subunits: monomer (crystal structure, gel filtration)
Cloning: His-tagged version expressed in Escherichia coli BL21(DE3)
Purification: Ni-Sepharose affinity chromatography, anion exchange chromatography, hydrophobic interaction chromatography, gel filtration
Names used: FMN adenylyltransferase

Torchetti, E.M.; Brizio, C.; Colella, M.; Galluccio, M.; Giancaspero, T.A.; Indiveri, C.; Roberti, M.; Barile, M. Mitochondrial localization of human FAD synthetase isoform 1 (2010), Mitochondrion, 10, 263-273.
Organisms: Homo sapiens
Protein: FLAD1 (Q8NFF5)
Inhibitors (-): FMN (90% inhibition at 0.01 mM)
KM: 0.00036 mM for FMN; 0.0013 mM for FMN
kcat: 0.0036 s-1 for FMN; 0.0048 s-1 for FMN
Specific activity: 0.0039 µmol/min/mg; 0.0044 µmol/min/mg
Localisation: mitochondrion
Subunits: x * 54200 Da, predicted; x * 65300 Da, predicted
Molecular weight: 54200 Da (x * 54200 Da, predicted); 65300 Da (x * 65300 Da, predicted)
Cloning: expressed in Escherichia coli; expressed in Escherichia coli, in BHK-21 cell, and Caco-2 cell
Names used: ATP:FMN adenylyl transferase; FAD synthetase isoform 1; FAD synthetase isoform 2

Pedrolli, D.B.; Nakanishi, S.; Barile, M.; Mansurova, M.; Carmona, E.C.; Lux, A.; Gaertner, W.; Mack, M. The antibiotics roseoflavin and 8-demethyl-8-amino-riboflavin from Streptomyces davawensis are metabolized by human flavokinase and human FAD synthetase (2011), Biochem. Pharmacol., 82, 1853-1859.
Organisms: Homo sapiens
Substrates and products: ATP + FMN -> diphosphate + FAD; ATP + roseoflavin mononucleotide -> diphosphate + roseoflavin adenine dinucleotide; does not use 8-demethyl-8-amino-riboflavin mononucleotide as substrate
KM: 0.068 mM for FMN (with 24 mM Na2S2O4, in 50 mM potassium phosphate (pH 7.5), at 37°C); 0.109 mM for FMN (without Na2S2O4, in 50 mM potassium phosphate (pH 7.5), at 37°C); 0.116 mM for roseoflavin mononucleotide (with 24 mM Na2S2O4, in 50 mM potassium phosphate (pH 7.5), at 37°C)
kcat: 0.02 s-1 for FMN (without Na2S2O4, in 50 mM potassium phosphate (pH 7.5), at 37°C); 0.07 s-1 for roseoflavin mononucleotide (with 24 mM Na2S2O4, in 50 mM potassium phosphate (pH 7.5), at 37°C); 0.08 s-1 for FMN (with 24 mM Na2S2O4, in 50 mM potassium phosphate (pH 7.5), at 37°C)
kcat/KM: 0.6 mM-1 s-1 for roseoflavin mononucleotide (with 24 mM Na2S2O4, in 50 mM potassium phosphate (pH 7.5), at 37°C); 0.83 mM-1 s-1 for FMN (without Na2S2O4, in 50 mM potassium phosphate (pH 7.5), at 37°C); 1.2 mM-1 s-1 for FMN (with 24 mM Na2S2O4, in 50 mM potassium phosphate (pH 7.5), at 37°C)
Cloning: expressed in Escherichia coli strains BL21 and Rosetta (DE3) and in Pichia pastoris strain X33
Purification: Ni2+-nitrilotriacetic-agarose column chromatography

Mashhadi, Z.; Xu, H.; Grochowski, L.L.; White, R.H. Archaeal RibL: a new FAD synthetase that is air sensitive (2010), Biochemistry, 49, 8748-8755.
Organisms: Methanocaldococcus jannaschii
Protein: ribL (Q58579)
Substrates and products: ATP + FMN => diphosphate + FAD (the enzyme does not catalyze the reverse reaction to produce FMN and ATP from FAD and diphosphate); CTP + FMN -> diphosphate + flavin cytidine dinucleotide; GTP + FMN -> diphosphate + flavin guanidine dinucleotide (weak specific activity); the enzyme does not function as a glycerol-3-phosphate cytidylyltransferase because it fails to catalyze the formation of glycerol cytidine dinucleotide when incubated with DL-glycerol 3-phosphate and CTP
Metals and ions: Co2+ (the enzyme requires divalent metals for activity, the best activity being observed with Co2+, where the activity is 4times greater than that with Mg2+); Fe2+ (the enzyme contains 0.2 mol of iron per protomer); Mg2+ (low stimulation of activity); Mg2+ (the enzyme contains 8.4 mol of magnesium per protomer); Mn2+ (the activity with Mn2+ is 4times lower than that with Co2+); the enzyme activity is not stimulated by Zn2+ and Fe2+; Ni2+ (weak stimulation of activity)
Activators (+): ATP (the enzyme reaches its maximal activity at an ATP concentration of about 1.4 mM. The enzyme activity decreases by 20% when the concentration of ATP is higher than the physiologically relevant concentration (about 5 mM)); CTP (the activity of the enzyme reaches its maximal activity at a CTP concentration of about 1.4 mM. The maximal activity decreases by 68 and 95% when the concentration of CTP is 5.7 and 11.4 mM, respectively)
Inhibitors (-): ATP
Ki: 31 mM for ATP (in 35 mM TES (K+) buffer (pH 7.2) containing 14 mM dithiothreitol, 7 mM MgCl+, at 70°C)
KM: 0.025 mM for ATP (apparent value, in 35 mM TES (K+) buffer (pH 7.2) containing 14 mM dithiothreitol, 7 mM MgCl+, at 70°C); 0.063 mM for FMN (apparent value, in 35 mM TES (K+) buffer (pH 7.2) containing 14 mM dithiothreitol, 7 mM MgCl+, at 70°C); 0.48 mM for CTP (apparent value, in 35 mM TES (K+) buffer (pH 7.2) containing 14 mM dithiothreitol, 7 mM MgCl+, at 70°C)
kcat/KM: 0.006 mM-1 s-1 for CTP (apparent value, in 35 mM TES (K+) buffer (pH 7.2) containing 14 mM dithiothreitol, 7 mM MgCl+, at 70°C); 0.064 mM-1 s-1 for FMN (apparent value, in 35 mM TES (K+) buffer (pH 7.2) containing 14 mM dithiothreitol, 7 mM MgCl+, at 70°C); 0.16 mM-1 s-1 for ATP (apparent value, in 35 mM TES (K+) buffer (pH 7.2) containing 14 mM dithiothreitol, 7 mM MgCl+, at 70°C)
Specific activity: 0.001 µmol/min/mg (using GTP as cosubstrate, in 35 mM TES (K+) buffer (pH 7.2) containing 14 mM dithiothreitol, 7 mM MgCl+, at 70°C); 0.004 µmol/min/mg (using CTP as cosubstrate, in 35 mM TES (K+) buffer (pH 7.2) containing 14 mM dithiothreitol, 7 mM MgCl+, at 70°C); 0.01 µmol/min/mg (using ATP as cosubstrate, in 35 mM TES (K+) buffer (pH 7.2) containing 14 mM dithiothreitol, 7 mM MgCl+, at 70°C)
Variants: C126S (the mutation does not reduce the protein's heat stability or solubility, the mutant contains less than 0.8 and less than 0.08 mol of Mg and Fe per protomer. In the presence of MgCl2, the mutant has activity about 2times higher than that of the wild type enzyme. The activity of the mutant in presence of Co2+ is very low); C143S (the mutation does not reduce the protein's heat stability or solubility, the mutant contains less than 0.8 and less than 0.08 mol of Mg and Fe per protomer. In the presence of MgCl2, the mutant has activity approximately wild type activity. The activity of the mutant in presence of Co2+ is very low)
Subunits: homodimer (2 * 17000, SDS-PAGE)
Molecular weight: 17000 Da (2 * 17000, SDS-PAGE); 29000 Da (gel filtration)
Oxidation stability: aerobically isolated enzyme is active only under reducing conditions (with 5.6 mM dithiothreitol)
Cloning: expressed in Escherichia coli BL21-Codon Plus (DE3)-RIL cells
Purification: Mono Q column chromatography
Names used: MJ1179; RibL